Complex: Dlg4-Dlgap1-Shank1 complex
Organism: Rattus norvegicus
Source: CORUM 5.0

Subunits:
1. Dlg4
2. Dlgap1
3. Shank1